Cldn16 (claudin 16)
Rattus norvegicus, PhosphoSitePlus regulatory sites

Protein type: Cell adhesion; Membrane protein, integral; Membrane protein, multi-pass
UniProt: Q91Y55

Modified sites with a known effect (3):
- S217 phosphorylation: AGVSMAKsYKAPRTE | function: activity, induced; protein stabilization; intracellular localization | PMID 16608877
- T225 phosphorylation: YKAPRTEtAKMYAVD | function: intracellular localization | PMID 19914201
- T233 phosphorylation: AKMYAVDtRV_____ | function: intracellular localization | PMID 19914201
